Lipoprotein biosynthesis (diacylglyceryl transfer) in Xylella fastidiosa (strain M12)

Class: Protein modification

Member: Phosphatidylglycerol--prolipoprotein diacylglyceryl transferase, gene lgt (Xfasm12_1505), UniProt B0U3J1, EC 2.5.1.145
  L-cysteinyl-[prolipoprotein] + a 1,2-diacyl-sn-glycero-3-phospho-(1'-sn-glycerol) = an S-1,2-diacyl-sn-glyceryl-L-cysteinyl-[prolipoprotein] + sn-glycerol 1-phosphate + H(+) [RHEA:56712]
  Location: Cell inner membrane; Multi-pass membrane protein
  Evidence for the pathway: by sequence model
